SynGO synapse annotation of Cul3
GO-CAM causal activity model. Organism: Mus musculus.
Rationale: Title: "Actinfilin Is a Cul3 Substrate Adaptor, Linking GluR6 Kainate Receptor Subunits to the Ubiquitin-Proteasome Pathway" Note: Cul3; Cullin-3 is a "scaffold for the Cul3-based E3 ubiquitin-ligase complex (30-32)." Fig.6: "Cul3 regulates GluR6 expression in vivo" Fig.7: "Actinfilin and Cul3 negatively regulate surface expression of GluR6" - "We found that decreasing actinfilin levels via RNAi significantly increased surface GluR6 expression in dendritic spines, as assessed morphologically and by increased co-localization with PSD-95 (Fig. 7, A-D and H) and synaptophysin (Fig. 7H). Synaptic GluR6 more than doubled (Fig. 7H), and the size of the GluR6-containing puncta increased 1.8-fold (mean punctal area ± S.E.: control neurons, 0.12 ± 0.01 μm2; RNAi-AF expressing neurons, 0.22 ± 0.01 μm2). ". Experimental description: - " Hippocampal neurons were cultured from E18 rats..." - "The complete rat actinfilin cDNA and truncations were subcloned into the pGADT7 prey..."
Gene products: Cul3

Annotated activities:
1. activity of Cul3 [cell fractionation, cell-based assay, confocal microscopy, knockout, over expression analysis, qualitative western immunoblotting: PMID 17062563]
   part of: regulation protein catabolic process at postsynapse (occurs in glutamatergic synapse (part of hippocampal formation)) [PMID 17062563]